iIS312: Pyruvate Metabolism
Organism: Trypanosoma cruzi Dm28c
9 reactions and 9 genes.

1. Malic enzyme  NAD   mitochondrial, EC 1.1.1.38, 1.1.1.39
   L-Malate + NAD+ -> CO2 + NADH + Pyruvate  (mitochondria)
   Genes: TCDM_00812

2. Pyruvatedehydrogenase(lipoamide)
   Pyruvate + Thiamine diphosphate <-> 2-(alpha-Hydroxyethyl)thiamine diphosphate + CO2  (mitochondria)
   Genes: TCDM_05264

3. Pyruvate dehydrogenase (lipoamide), mitochondrial irreversible, EC 1.2.4.1
   2-(alpha-Hydroxyethyl)thiamine diphosphate + Lipoamide C8H15NOS2 <-> S-Acetyldihydrolipoamide + Thiamine diphosphate  (mitochondria)
   Genes: TCDM_03948

4. Pyruvatedehydrogenase(dihydrolipoamideS-acetyltransferase)
   S-Acetyldihydrolipoamide + CoA + H+ -> Acetyl-CoA + Dihydrolipoamide C8H17NOS2  (mitochondria)
   Genes: TCDM_04684 or TCDM_04768

5. Acetatesuccinatecoatransferase
   Acetyl-CoA + Succinate <-> Acetate + Succinyl-CoA  (mitochondria)
   Genes: TCDM_01578

6. Glycine cleavage complex  lipoamide   mitochondrial, EC 1.8.1.4
   Dihydrolipoamide C8H17NOS2 + NAD+ -> H+ + Lipoamide C8H15NOS2 + NADH  (mitochondria)
   Genes: TCDM_10742

7. L alanine transaminase  mitochondrial, EC 2.6.1.2
   L-Glutamate + Pyruvate -> 2-Oxoglutarate + L-Alanine  (mitochondria)
   Genes: TCDM_05026

8. Malic enzyme (NAD), EC 1.1.1.38, 1.1.1.39
   L-Malate + NAD+ -> CO2 + NADH + Pyruvate  (cytosol)
   Genes: TCDM_00813

9. L-alanine transaminase, EC 2.6.1.2
   L-Glutamate + Pyruvate -> 2-Oxoglutarate + L-Alanine  (cytosol)
   Genes: TCDM_05026

Genes: TCDM_01578, TCDM_03948, TCDM_05264, TCDM_10742, TCDM_04684, TCDM_04768, TCDM_00812, TCDM_00813, TCDM_05026